Protein: SQSTM1 (sequestosome 1)
Species: Homo sapiens
Database: PhosphoSitePlus regulatory sites
Protein type: Autophagy; Nuclear receptor co-regulator; Ubiquitin conjugating system
UniProt: Q13501

Modified sites with a known effect (19):
- K7 ubiquitylation: _MASLTVkAYLLGKE | function: activity, induced; protein degradation; molecular association, regulation | process: autophagy, induced | protein binding: SQSTM1 (induced); KEAP1 (induced); SQSTM1 (disrupted) | note: OTUD7B  enhances  SQSTM1  oligomerzation activity to promote  IRF3 degradation; USP13 enhances p62/SQSTM1 oligomerization; TRIM1 ubiquitylation abrogates oligomerization  and sequestering client proteins -Keap1 | PMID 26942676; 35100065; 37776917
- K13 ubiquitylation: VKAYLLGkEDAAREI | function: protein degradation | PMID 26746706
- S28 phosphorylation: RRFSFCCsPEPEAEA | domain PB1 | function: protein degradation; molecular association, regulation; ubiquitination; intracellular localization | process: carcinogenesis, induced; autophagy, induced; cell growth, induced; apoptosis, inhibited; transcription, induced | protein binding: TRIM21 (disrupted); SQSTM1 (induced); KEAP1 (induced) | note: inhibits ubiquitination, regulates Nrf2 localization | PMID 31032410
- K91 ubiquitylation: TMAMSYVkDDIFRIY | domain PB1 | process: autophagy, induced | note: antibacterial autophagy | PMID 27880896
- T138 phosphorylation: CNGPVVGtRYKCSVC | domain ZZ | process: apoptosis, induced | PMID 29519959
- K189 ubiquitylation: SRWLRKVkHGHFGWP | process: autophagy, induced | note: antibacterial autophagy | PMID 27880896
- T269 phosphorylation: GGKRSRLtPVSPESS | function: protein degradation; molecular association, regulation; ubiquitination; intracellular localization; phosphorylation | process: cell cycle regulation; carcinogenesis, induced; autophagy, induced; carcinogenesis, altered; autophagy, inhibited; signaling pathway regulation | protein binding: mTOR (induced); LC3B (disrupted); Raptor (induced); TRAF6 (induced) | PMID 20974803; 26279575; 35840557; 37872526; 37917202
- S272 phosphorylation: RSRLTPVsPESSSTE | function: protein degradation; molecular association, regulation; ubiquitination; intracellular localization; phosphorylation | process: cell cycle regulation; carcinogenesis, induced; autophagy, induced; carcinogenesis, altered; autophagy, inhibited; signaling pathway regulation | protein binding: mTOR (induced); LC3B (disrupted); Raptor (induced); TRAF6 (induced) | PMID 20974803; 26279575; 35840557; 37872526; 37917202
- K295 acetylation: SCCSDPSkPGGNVEG | function: protein degradation | process: carcinogenesis, inhibited | note: Sirt1 stabilizes SQSTM1 by inhibiting its acetylation, suppressing its ubiquitylation. | PMID 33854041
- S349 phosphorylation: SSKEVDPsTGELQSL | function: activity, induced; protein stabilization; molecular association, regulation; intracellular localization; protein conformation | process: autophagy, induced; cell growth, induced; apoptosis, inhibited; transcription, induced; autophagy, inhibited; signaling pathway regulation; transcription, inhibited | protein binding: KEAP1 (induced) | PMID 24886973; 25505069; 27245349; 27846364; 28846113; 30533198; 31444413; 31586112; 32835772; 34405859; 34774801; 34774851; 34838592; 36008391; 36165926; 37306101; 37819868; 38180476; 38374230; 38464079
- T350 phosphorylation: SKEVDPStGELQSLQ | function: molecular association, regulation; intracellular localization | process: transcription, induced | protein binding: KEAP1 (induced) | note: regulates NRF2 localization | PMID 34774801
- S366 phosphorylation: PESEGPSsLDPSQEG | function: protein stabilization | process: carcinogenesis, induced | PMID 31810986
- S403 phosphorylation: ESLSQMLsMGFSDEG | domain UBA_5 | function: activity, induced; protein degradation; molecular association, regulation; ubiquitination; intracellular localization; phosphorylation | process: autophagy, induced; cell growth, induced; cell differentiation, induced; transcription, induced; autophagy, inhibited; signaling pathway regulation | protein binding: ubiquitin (induced); KEAP1 (induced) | PMID 22017874; 22921120; 25505069; 27846364; 29147513; 31444413; 32835772; 34226595; 34903812; 36284367; 37306101; 37872526
- S407 phosphorylation: QMLSMGFsDEGGWLT | domain UBA_5 | function: molecular association, regulation | process: autophagy, induced | protein binding: ubiquitin (induced) | note: binding K63 diubiquitin ; required for inclusion formation by ubiquitinated proteins | PMID 27846364; 29147513; 33084718
- K420 ubiquitylation: LTRLLQTkNYDIGAA | domain UBA_5 | function: protein degradation; ubiquitination | process: autophagy, induced; cell growth, induced; autophagy, inhibited | protein binding: SQSTM1 (disrupted) | note: mTOR activation, lysosome-dependent degradation; inhibits p62 phase condensation and dimerization, sequestration of Keap1 and Nrf2-mediated stress response | PMID 28380357; 31241013; 34987184; 37081115
- K420 acetylation: LTRLLQTkNYDIGAA | function: molecular association, regulation | protein binding: ubiquitin (induced); SQSTM1 (disrupted) | note: enhances p62 body formation, clearance of poly-Ub proteins | PMID 31857589
- Y433 phosphorylation: AALDTIQySKHPPPL | domain UBA_5 | function: protein stabilization; molecular association, regulation; activity, inhibited | process: carcinogenesis, induced; autophagy, inhibited | protein binding: SQSTM1 (induced) | note: inhibits cargo function | PMID 31931029
- K435 acetylation: LDTIQYSkHPPPL__ | function: molecular association, regulation | protein binding: ubiquitin (induced); SQSTM1 (disrupted) | note: enhances p62 body formation, clearance of poly-Ub proteins | PMID 31857589
- K435 ubiquitylation: LDTIQYSkHPPPL__ | domain UBA_5 | function: intracellular localization | process: signaling pathway regulation | note: recruitment of vesicle adaptors to RNF26, inhibition of EGF-induced AKT signaling | PMID 33472082
